Simulation of Swanson's Literature-Based Discovery: Anandamide Treatment Inhibits Growth of Gastric Cancer Cells In Vitro and In Silico
Simulation of Swanson's Literature-Based Discovery: Anandamide Treatment Inhibits Growth of Gastric Cancer Cells In Vitro and In Silico . Weiwei Dong, et al. PLoS One. 2014;9(6):e100436. PMC4065097, F1

The critical genes of the B-terms were collected and using Mas 3.0 annotation system (Capital Bio http://bioinfo.capitalbio.com/mas3/) a molecular network was constructed. The abbreviations represented different genes involved in some important signal pathways related to both gastric cancer and anandamide. e.g., The PTGS2 gene codes for COX-2, an enzyme responsible for inflammation and pain, was reported that its mutationsmay be responsible for a higher risk of gastric cancer, in the meantime, COX-2 also metabolizes anandamide forming prostaglandin-ethanolamides (PG-EA). The numbers and color on the lines connected genes means the counts of the gene appeared in different signal pathways in three biological pathway database including Biocarta, GenMAPP andKEGG (Red: Biocarta; Green:GenMAPP; Blue: KEGG).

Text mining of the figure suggests these Homo sapiens genes: NDUFA2, CDKL1, DAPK2, CDKN2D, REG1A, MAPK1, GRAP2, CD14, CYP3A4, GJA1, FOS, PTGS2, STAT3, HSPB1, TCEAL1, AHSA1, IL23A
